Organism: Mus musculus
Source: CORUM 5.0

Subunits:
Nos1
Nos1ap
Rasd1

Complex: nNos-Capon-Dexras1 complex